Organism: Homo sapiens

Components:
- EED (Polycomb protein EED, UniProt O75530), 1 copy
- RBBP4 (Histone-binding protein RBBP4, UniProt Q09028), 1 copy
- SUZ12 (Polycomb protein SUZ12, UniProt Q15022), 1 copy
- PHF19 (PHD finger protein 19, UniProt Q5T6S3)
- EZH1 (Histone-lysine N-methyltransferase EZH1, UniProt Q92800), 1 copy
- LCOR (Ligand-dependent corepressor, UniProt Q96JN0)

EC: 2.1.1.356
Rhea reactions: RHEA:60292
PDB structures: 7KTP
EMDB maps: EMD-23025
Evidence: biological system reconstruction evidence based on inference from background scientific knowledge used in manual assertion (ECO:0005547)
References: PMID 33514705, PMID 35800061

Complex: Polycomb repressive complex 2.1, EZH1-RBBP4-PCL3-PALI1 variant
Complex Portal accession: CPX-2196
Also called: ESC/E(Z) complex; PRC2.1 complex

Histone-lysine N-methyltransferase which trimethylates Lys-10 (H3K9me3) and Lys-28 on histone H3 (H3K27me3) leading to transcriptional silencing of genes critical for development and stem cell differentiation. Also mediates mono and dimethylation of H3K27. PRC2 is preferably targeted to CpG islands in cells. EZH1-containing PRC2 displays a high binding affinity towards nucleosomes and exhibits chromatin compaction activity.

Properties: The core of PRC2 is organized into an upper catalytic lobe comprised of EZH1/2, EED, and the C-terminus of SUZ12, and a lower regulatory lobe containing RBBP4/7 and the N-terminus of SUZ12.

Gene Ontology: negative regulation of transcription by RNA polymerase II (GO:0000122); nucleus (GO:0005634); heterochromatin formation (GO:0031507); ESC/E(Z) complex (GO:0035098); histone methyltransferase activity (H3-K27 specific) (GO:0046976)